D-Galactosyl-12-diacyl-glycerols (cpd26819) in ModelSEED biochemistry

formula C11H16O10R2, charge 0; SMILES *C(=O)OC[C@H](CO[C@@H]1O[C@H](CO)[C@H](O)[C@H](O)[C@H]1O)OC(*)=O

Synonyms: a 1,2-diacyl-3-O-(beta-D-galactopyranosyl)-sn-glycerol; a 1,2-diacyl-3-beta-D-galactosyl-sn-glycerol; a 3-(beta-D-galactosyl)-1,2-diacyl-sn-glycerol; a 3-beta-D-galactosyl-1,2-diacylglycerol; a D-galactosyldiacylglycerol; a Galbeta1->3acyl2Gro; a beta-monogalactosyldiacylglycerol; a mono-beta-D-galactosyldiacylglycerol

MetaCyc D-Galactosyl-12-diacyl-glycerols

Formed in:
- Acyl-[acyl-carrier protein] + SN-3-D-GALACTOSYL-SN-2-ACYLGLYCEROL <=> ACP + D-Galactosyl-12-diacyl-glycerols (rxn17457, EC 2.3.1.141)
- UDP-galactose + 1,2-Diacyl-sn-glycerol <=> UDP + H+ + D-Galactosyl-12-diacyl-glycerols (rxn17600, EC 2.4.1.46)
- Glcbeta1->3acyl2Gro <=> D-Galactosyl-12-diacyl-glycerols (rxn46066, EC 5.1.3.34)
- 1,2-Diacyl-sn-glycerol + UDP-D-galactopyranose <=> UDP + H+ + D-Galactosyl-12-diacyl-glycerols (rxn47295)
Consumed in:
- CMP-N-acetylneuraminate + D-Galactosyl-12-diacyl-glycerols <=> CMP + H+ + 12-DIACYL-3-3-ETCETERA-GLYCEROL (rxn17634, EC 2.4.99.5)
- 2 H2O + D-Galactosyl-12-diacyl-glycerols <=> Galactosylglycerol + 2 Carboxylates (rxn19744, EC 3.1.1.26)
- 2 D-Galactosyl-12-diacyl-glycerols <=> ACYL1-6GALBETA1-3ACYL2GRO + MONO-BETA-D-GALACTOSYLACYLGLYCEROL (rxn19745, EC 2.3.1.134)
- UDP-galactose + D-Galactosyl-12-diacyl-glycerols <=> UDP + H+ + Galactosyl-galactosyl-diacyl-glycerols (rxn22687, EC 2.4.1.241)
- 2 D-Galactosyl-12-diacyl-glycerols <=> 1,2-Diacyl-sn-glycerol + CPD-10363 (rxn22718, EC 2.4.1.184)
- CPD-10363 + D-Galactosyl-12-diacyl-glycerols <=> 1,2-Diacyl-sn-glycerol + CPD-10364 (rxn25788, EC 2.4.1.184)
- 2 D-Galactosyl-12-diacyl-glycerols <=> 1,2-Diacyl-sn-glycerol + Galactosyl-galactosyl-diacyl-glycerols (rxn25955, EC 2.4.1.184)
- CPD-10364 + D-Galactosyl-12-diacyl-glycerols <=> 1,2-Diacyl-sn-glycerol + Tetragalactosyldiacylglycerol (rxn45612)
- D-Galactosyl-12-diacyl-glycerols + UDP-D-galactopyranose <=> UDP + H+ + Galactosyl-galactosyl-diacyl-glycerols (rxn46854)